MNXR202575: reaction in the MetaNetX namespace

Reaction: NADH (MNXM10) + 1-hydroxy-4-methylpentan-2-one (MNXM1323247) + H(+) (MNXM1) + NH4(+) (MNXM729302) = (S)-leucinol (MNXM1379584) + NAD(+) (MNXM8) + H2O (WATER)
Mass and charge balanced.

The same reaction in each source database:
- Rhea 77015: (S)-leucinol + NAD(+) + H2O = 1-hydroxy-4-methylpentan-2-one + NH4(+) + NADH + H(+)
